Spinal and bulbar muscular atrophy (SBMA)
KEGG disease H00062
Also called: Kennedy disease; X-linked spinal and bulbar muscular atrophy 1 (SMAX1)
Category: Neurodegenerative disease

Spinal and bulbar muscular atrophy (SBMA), also known as Kennedy disease, is a motor neuron disease characterized by progressive weakening of the limb and bulbar muscles. It is an X-linked recessive disease that only affects males. SBMA is caused by expansion of CAG trinucleotide repeats in the first exon of the androgen receptor gene. The expansion of encoded polyglutamine tracts results in protein aggregation and is associated with neuronal cell death.

Genes
* (SMAX1) AR (CAG repeat expansion) (androgen receptor)

Networks
* KISS1-GnRH-LH/FSH-E2 signaling (nt06323)

Parent group
* Spinal muscular atrophy

Classification
* Human diseases in ICD-11 classification > 08 Diseases of the nervous system > Motor neuron diseases or related disorders > 8B61  Spinal muscular atrophy
* Pathway-based classification of diseases > Endocrine system > nt06323  KISS1-GnRH-LH/FSH-E2 signaling

Comment
* Disease class: polyglutamine disease
* Affected region: anterior horn, bulbar region (cerebellum, medulla oblongata, pons), dorsal root ganglia
* Microscopic lesion: neuronal and cytoplasmic inclusions

Cross-references
* ICD-11: 8B61.4
* MeSH: D055534
* OMIM: 313200

References
* Finsterer J. Bulbar and spinal muscular atrophy (Kennedy's disease): a review. Eur J Neurol 16:556-61 (2009) doi:10.1111/j.1468-1331.2009.02591.x
* Tokui K et al. 17-DMAG ameliorates polyglutamine-mediated motor neuron degeneration through well-preserved proteasome function in an SBMA model mouse. Hum Mol Genet 18:898-910 (2009) doi:10.1093/hmg/ddn419
* Jordan CL and Lieberman AP. Spinal and bulbar muscular atrophy: a motoneuron or muscle disease? Curr Opin Pharmacol 8:752-8 (2008) doi:10.1016/j.coph.2008.08.006
* Katsuno M et al. Molecular genetics and biomarkers of polyglutamine diseases. Curr Mol Med 8:221-34 (2008) doi:10.2174/156652408784221298
* Monks DA et al. Overexpression of wild-type androgen receptor in muscle recapitulates polyglutamine disease. Proc Natl Acad Sci U S A 104:18259-64 (2007) doi:10.1073/pnas.0705501104
* Adachi H et al. Pathogenesis and molecular targeted therapy of spinal and bulbar muscular atrophy. Neuropathol Appl Neurobiol 33:135-51 (2007) doi:10.1111/j.1365-2990.2007.00830.x
* Yang Z et al. ASC-J9 ameliorates spinal and bulbar muscular atrophy phenotype via degradation of androgen receptor. Nat Med 13:348-53 (2007) doi:10.1038/nm1547
* Katsuno M et al. Spinal and bulbar muscular atrophy: ligand-dependent pathogenesis and therapeutic perspectives. J Mol Med 82:298-307 (2004) doi:10.1007/s00109-004-0530-7
* Rudnicki DD and Margolis RL. Repeat expansion and autosomal dominant neurodegenerative disorders: consensus and controversy. Expert Rev Mol Med 5:1-24 (2003) doi:10.1017/S1462399403006598
* Sperfeld AD et al. X-linked bulbospinal neuronopathy: Kennedy disease. Arch Neurol 59:1921-6 (2002) doi:10.1001/archneur.59.12.1921
* McManamny P et al. A mouse model of spinal and bulbar muscular atrophy. Hum Mol Genet 11:2103-11 (2002) doi:10.1093/hmg/11.18.2103
* Dejager S et al. A comprehensive endocrine description of Kennedy's disease revealing androgen insensitivity linked to CAG repeat length. J Clin Endocrinol Metab 87:3893-901 (2002) doi:10.1210/jcem.87.8.8780
* La Spada AR et al. Androgen receptor gene mutations in X-linked spinal and bulbar muscular atrophy. Nature 352:77-9 (1991) PMID:2062380
* Doyu M et al. Severity of X-linked recessive bulbospinal neuronopathy correlates with size of the tandem CAG repeat in androgen receptor gene. Ann Neurol 32:707-10 (1992) PMID:1449253
* La Spada AR et al. Meiotic stability and genotype-phenotype correlation of the trinucleotide repeat in X-linked spinal and bulbar muscular atrophy. Nat Genet 2:301-4 (1992) PMID:1303283
